capsule polysaccharide biosynthesis locus of Serratia marcescens (PUL0324)

Experimentally studied polysaccharide utilization locus (dbCAN-PUL).
Substrate: capsule polysaccharide
Direction: biosynthesis
Organism: Serratia marcescens
Genome: CP018923.1, 923669-944634
Loci: BVG96_04495-BVG96_04575
Evidence: RT-PCR, enzyme activity assay
PMID: 28536292
CAZyme families: GT4,GT4
Paper: Capsule Production and Glucose Metabolism Dictate Fitness during Serratia marcescens Bacteremia. 28536292, mBio. 2017 May 23;8(3):e00740-17. doi: 10.1128/mBio.00740-17.

Serratia marcescens is an opportunistic pathogen that causes a range of human infections, including bacteremia, keratitis, wound infections, and urinary tract infections. Compared to other members of the Enterobacteriaceae family, the genetic factors that facilitate Serratia proliferation within the mammalian host are less well defined. An in vivo screen of transposon insertion mutants identified 212 S. marcescens fitness genes that contribute to bacterial survival in a murine model of bloodstream infection. Among those identified, 11 genes were located within an 18-gene cluster encoding predicted extracellular polysaccharide biosynthesis proteins. A mutation in the wzx gene contained within this locus conferred a loss of fitness in competition infections with the wild-type strain and a reduction in extracellular uronic acids correlating with capsule loss. A second gene, pgm, encoding a phosphoglucomutase exhibited similar capsule-deficient phenotypes, linking central glucose metabolism with capsule production and fitness of Serratia during mammalian infection. Further evidence of the importance of central metabolism was obtained with a pfkA glycolytic mutant that demonstrated reduced replication in human serum and during murine infection. An MgtB magnesium transporter homolog was also among the fitness factors identified, and an S. marcescens mgtB mutant exhibited decreased growth in defined medium containing low concentrations of magnesium and was outcompeted ~10-fold by wild-type bacteria in mice. Together, these newly identified genes provide a more complete understanding of the specific requirements for S. marcescens survival in the mammalian host and provide a framework for further investigation of the means by which S. marcescens causes opportunistic infections.IMPORTANCESerratia marcescens is a remarkably prolific organism that replicates in diverse environments, including as an opportunistic pathogen in human bacteremia. The genetic requirements for S. marcescens survival in the mammalian bloodstream were defined in this work by transposon insertion sequencing. In total, 212 genes that contribute to bacterial fitness were identified. When sorted via biological function, two of the major fitness categories identified herein were genes encoding capsule polysaccharide biogenesis functions and genes involved in glucose utilization. Further investigation determined that certain glucose metabolism fitness genes are also important for the generation of extracellular polysaccharides. Together, these results identify critical biological processes that allow S. marcescens to colonize the mammalian bloodstream.

Genes in order:

BVG96_04495, 1-897 (+)
BVG96_04500, 951-1844 (+)
BVG96_04505, 2293-3429 (+): transporter, TC 1.B.18.3.1
BVG96_04510, 3444-3878 (+)
BVG96_04515, 3891-6038 (+): transporter, TC 8.A.3.3.2
BVG96_04520, 6127-6816 (+)
BVG96_04525, 6820-9060 (+): signal transduction protein, CBS
BVG96_04530, 9061-10299 (+)
BVG96_04535, 10296-10802 (+)
BVG96_04540, 10850-11866 (+)
BVG96_04545, 11895-13034 (+)
BVG96_04550, 13034-14368 (+)
BVG96_04555, 14400-15461 (+): CAZyme, GT4
BVG96_04560, 15458-16522 (+): CAZyme, GT4
BVG96_04565, 16592-18007 (+)
BVG96_04570, 18071-19444 (+)
BVG96_04575, 19572-20966 (+): transporter, TC 9.B.18.1.1